L-glutamate degradation VIII (to propanoate)

Organisms with evidence: Escherichia coli str. K-12 substr. MG1655, Helicobacter pylori 26695, Fasciola hepatica, Propionibacterium freudenreichii subsp. shermanii, Chloroflexus aurantiacus, Metallosphaera sedula, Homo sapiens, Cereibacter sphaeroides, Haloarcula marismortui, Clostridium cochlearium, Clostridium tetanomorphum, Propionibacterium freudenreichii, Arabidopsis thaliana, Methylorubrum extorquens AM1, Medicago sativa, Sus scrofa, Mytilus trossulus, Mycobacterium tuberculosis H37Rv, Triticum aestivum, Ascaris suum
Source: MetaCyc
The source copy stores no step order; order and directions below are inferred from shared metabolites.

Steps:
1. a menaquinol [out] + fumarate <=> a menaquinone [out] + succinate (EC 1.3.5.1; R601-RXN)
   enzyme: fumarate reductase [Escherichia coli], encoded by frdA (b4154) + frdB (b4153) + frdC (b4152) + frdD (b4151); cofactors: a [2Fe-2S] iron-sulfur cluster, a [3Fe-4S] iron-sulfur cluster, a [4Fe-4S] iron-sulfur cluster, FAD; inhibited by malonate (competitive), pentachlorophenol (competitive), a ubiquinol analogue (competitive), a 2-alkyl-dinitrophenol derivative (competitive), oxaloacetate, 2-n-heptyl-4-hydroxyquinoline-N-oxide (noncompetitive), a 2-alkyl-dinitrophenol derivative (noncompetitive); located in inner membrane (sensu Gram-negative Bacteria), cytosol
   enzyme: fumarate reductase [Helicobacter pylori], encoded by frdC (HP_0193) + frdA (HP_0192) + frdB (HP_0191)
   follows step 11
2. propanoyl-CoA + succinate <=> propanoate + succinyl-CoA (EC 2.8.3.27; RXN0-268)
   enzyme: propionyl-CoA:succinate CoA transferase [Fasciola hepatica], encoded by ASCT (C6EUD4); located in mitochondrion
   enzyme: propionyl-CoA:succinate CoA transferase, gene not recorded (protein propanoyl-CoA:succinate CoA transferase)
   enzyme: propionyl-CoA:succinate CoA transferase [Escherichia coli], encoded by scpC (b2920); located in cytosol
   follows step 9
3. succinyl-CoA <=> (R)-methylmalonyl-CoA (EC 5.4.99.2; METHYLMALONYL-COA-MUT-RXN)
   enzyme: methylmalonyl-CoA mutase [Propionibacterium freudenreichii], encoded by mutA (P11652) + mutB (P11653); cofactors: adenosylcobalamin
   enzyme: methylmalonyl-CoA mutase [Chloroflexus aurantiacus], encoded by Caur_2509 (A9WI24) + Caur_2508 (A9WI23)
   enzyme: methylmalonyl-CoA mutase [Metallosphaera sedula], encoded by Msed_0638 (A4YEG1) + Msed_2055 (A4YIE3); cofactors: adenosylcobalamin
   enzyme: methylmalonyl-CoA mutase [Homo sapiens], encoded by MUT (P22033); cofactors: adenosylcobalamin; located in mitochondrion
   enzyme: methylmalonyl-CoA mutase [Cereibacter sphaeroides], encoded by mcmA (RHOS4_07790)
   enzyme: methylmalonyl-CoA mutase, gene not recorded (protein methylmalonyl-CoA mutase subunit); cofactors: adenosylcobalamin
   enzyme: methylmalonyl-CoA mutase, gene not recorded
   enzyme: methylmalonyl-CoA mutase [Escherichia coli], encoded by scpA (b2917); cofactors: adenosylcobalamin; inhibited by Mn2+, Zn2+; located in cytosol
4. (R)-methylmalonyl-CoA <=> (S)-methylmalonyl-CoA (EC 5.1.99.1; METHYLMALONYL-COA-EPIM-RXN)
   enzyme: methylmalonyl-CoA epimerase [Chloroflexus aurantiacus], encoded by mcee (A9WGS0)
   enzyme: DL-methylmalonyl-CoA racemase, gene not recorded (protein methylmalonyl-CoA racemase subunit); activated by Co2+, Fe2+, succinyl-CoA (allosteric), Mn2+; inhibited by EDTA, acetyl-CoA, coenzyme A, Cd2+, Cu2+, glutaryl-CoA, malonyl-CoA, Zn2+, octanoyl-CoA, propanoyl-CoA, butanoyl-CoA
   enzyme: methylmalonyl-CoA epimerase [Cereibacter sphaeroides], encoded by epi (B8XVS7); cofactors: Co2+
   enzyme: methylmalonyl-CoA epimerase [Homo sapiens], encoded by MCEE (Q96PE7)
   enzyme: methylmalonyl CoA epimerase [Propionibacterium freudenreichii], encoded by GI:18042134 (Q8VQN0); cofactors: Co2+
   enzyme: methylmalonyl-CoA epimerase [Metallosphaera sedula], encoded by Msed_0639 (A4YEG2); cofactors: Mg2+, Ni2+, Co2+
   enzyme: methylmalonyl-CoA epimerase, gene not recorded
5. L-glutamate <=> (2S, 3S)-3-methylaspartate (EC 5.4.99.1; METHYLASPARTATE-MUTASE-RXN)
   enzyme: glutamate mutase [Haloarcula marismortui], encoded by mamB (rrnAC0685) + mamA (rrnAC0684)
   enzyme: glutamate mutase [Clostridium cochlearium], encoded by glmE (P80077); cofactors: adenosylcobalamin; located in cytosol
   enzyme: glutamate mutase, gene not recorded (protein glutamate mutase σ subunit + glutamate mutase ε subunit); inhibited by hydrazine
   enzyme: glutamate mutase [Clostridium cochlearium], encoded by glmS; located in cytosol
   enzyme: glutamate mutase, encoded by mamA
6. (2S, 3S)-3-methylaspartate <=> ammonium + mesaconate (EC 4.3.1.2; METHYLASPARTATE-AMMONIA-LYASE-RXN)
   enzyme: methylaspartate ammonia-lyase [Haloarcula marismortui], encoded by mal (rrnAC0687)
   enzyme: 3-methylaspartase [Clostridium tetanomorphum], encoded by Q05514; cofactors: Mg2+, K+
7. H2O + mesaconate <=> (S)-citramalate (EC 4.2.1.34; S-2-METHYLMALATE-DEHYDRATASE-RXN)
   enzyme: citramalate hydrolyase, gene not recorded (protein component I + component II); inhibited by L-tartrate (competitive), succinate (competitive), (R)-malate (competitive)
8. (S)-citramalate <=> pyruvate + acetate (EC 4.1.3.22; CITRAMALATE-LYASE-RXN)
   enzyme: citramalate lyase, gene not recorded (protein subunit of citramalate-ACP transferase + subunit of citramalyl-S-ACP lyase + subunit of citramalate lyase ACP); cofactors: Mg2+
9. pyruvate + (S)-methylmalonyl-CoA <=> oxaloacetate + propanoyl-CoA (EC 2.1.3.1; 2.1.3.1-RXN)
   enzyme: methylmalonyl-CoA carboxyltransferase [Propionibacterium freudenreichii], encoded by mmdA (Q8GBW6) + PFREUD_18870 (Q70AC7) + bccp (P02904); cofactors: biotin, Co2+, Zn2+
   follows step 4
10. oxaloacetate + NADH + H+ <=> (S)-malate + NAD+ (EC 1.1.1.37; MALATE-DEH-RXN)
   enzyme: malate dehydrogenase [Arabidopsis thaliana], encoded by AT5G09660 (At5g09660), AT1G53240 (At1g53240), AT2G22780 (At2g22780)
   enzyme: malate dehydrogenase (NAD-linked) [Methylobacterium extorquens], encoded by mdh (MexAM1_META1p1537)
   enzyme: malate dehydrogenase (NAD) [Arabidopsis thaliana], encoded by At3G47520 (At3g47520); located in chloroplast
   enzyme: malate dehydrogenase (NAD) [Medicago sativa], encoded by cMDH (O48905); located in cytosol
   enzyme: malate dehydrogenase [Sus scrofa], encoded by MDH1 (P11708)
   enzyme: malate dehydrogenase [Mytilus trossulus], encoded by cmdh (Q3S893)
   enzyme: malate dehydrogenase [Mycobacterium tuberculosis], encoded by mdh (Rv1240)
   enzyme: malate dehydrogenase [Homo sapiens], encoded by MDH1 (P40925)
   enzyme: malate dehydrogenase (NAD), gene not recorded
   enzyme: malate dehydrogenase [Triticum aestivum], encoded by cyMDH (A3KLL4); located in cytosol
   enzyme: malate dehydrogenase [Escherichia coli], encoded by mdh (b3236); located in membrane, cytosol
   enzyme: malate dehydrogenase, gene not recorded
   enzyme: malate dehydrogenase [Homo sapiens], encoded by MDH2 (P40926); located in mitochondrial lumen
11. (S)-malate <=> fumarate + H2O (EC 4.2.1.2; FUMHYDR-RXN)
   enzyme: fumarase [Helicobacter pylori], encoded by fumC (HP_1325)
   enzyme: fumarase B [Escherichia coli], encoded by fumB (b4122); inhibited by superoxide
   enzyme: fumarase [Escherichia coli], encoded by fumD (b1675), fumE (b2929); located in cytosol
   enzyme: fumarase, gene not recorded
   enzyme: fumarase [Arabidopsis thaliana], encoded by FUM2 (At5g50950); located in cytosol
   enzyme: fumarase [Ascaris suum], encoded by AY296131 (Q7Z1D9); inhibited by NAD+ (competitive), meso-tartrate (competitive), ATP (competitive)
   enzyme: fumarate hydratase [Homo sapiens], encoded by FH (P07954)
   enzyme: fumarase C [Escherichia coli], encoded by fumC (b1611); inhibited by citrate (competitive), tungstate (competitive); located in cytosol
   enzyme: fumarate hydratase, gene not recorded
   enzyme: fumarase A [Escherichia coli], encoded by fumA (b1612); cofactors: a [4Fe-4S] iron-sulfur cluster; inhibited by superoxide, 2-hydroxy-3-nitropropionate, Ag+, Cd2+, Zn2+, Hg2+
   enzyme: fumarase [Mycobacterium tuberculosis], encoded by fumC (Rv1098c)

Genes (47): frdA, frdB, frdC, frdD, ASCT, scpC, mutA, mutB, Caur_2509, Caur_2508, Msed_0638, Msed_2055, MUT, mcmA, scpA, mcee, epi, MCEE, GI:18042134, Msed_0639, mamB, mamA, glmE, glmS, mal, Q05514, mmdA, PFREUD_18870, bccp, AT5G09660, mdh, At3G47520, cMDH, MDH1, cmdh, AT1G53240, cyMDH, AT2G22780, MDH2, fumC, fumB, fumD, FUM2, AY296131, FH, fumE, fumA

Identifier: PWY-5088
Synonyms: L-glutamate fermentation; mesaconate pathway
Pathway class: Fermentation to Propanoate; L-glutamate Degradation
Sub-pathways: pyruvate fermentation to propanoate I; L-glutamate degradation VI (to pyruvate)
Expected taxonomic range: Bacillota
Key reactions: methylmalonyl-CoA carboxyltransferase
